RHEA:17161: 2,6-dioxo-6-phenylhexa-3-enoate hydrolase

Enzyme classification: EC 3.7.1.8, 2,6-dioxo-6-phenylhexa-3-enoate hydrolase
Equation: 2,6-dioxo-6-phenylhexa-3-enoate + H2O = 2-oxopent-4-enoate + benzoate + H(+)
Left side:
- 2,6-dioxo-6-phenylhexa-3-enoate: CHEBI:64675; formula C12H9O4, charge -1; SMILES O=C([O-])C(=O)C=CCC(=O)c1ccccc1
- H2O [water]: CHEBI:15377; formula H2O, charge 0; SMILES O
Right side:
- 2-oxopent-4-enoate: CHEBI:11641; formula C5H5O3, charge -1; SMILES C=CCC(=O)C(=O)[O-]
- benzoate: CHEBI:16150; formula C7H5O2, charge -1; SMILES O=C([O-])c1ccccc1
- H(+) [hydron]: CHEBI:15378; formula H, charge 1; SMILES [H+]
Reaction SMILES (left to right): [H]C(=CC(=O)C(=O)[O-])CC(=O)C1=CC=CC=C1.[H]O[H]>>C=CCC(=O)C(=O)[O-].O=C([O-])C1=CC=CC=C1.[H+]
Status: approved, chemically balanced.
Gene Ontology function: GO:0018774 2,6-dioxo-6-phenylhexa-3-enoate hydrolase activity
Cross-references: MetaCyc 3.7.1.8-RXN; KEGG R02606
Comment: Published in Omori, T., Sugimura, K., Ishigooka, H. and Minoda, Y. Purification and some properties of a 2-hydroxy-6-oxo-6-phenylhexa-2,4-dienoic acid hydrolyzing enzyme from Pseudomonas cruciviae S93 B1 involved in the degradation of biphenyl. Agric. Biol. Chem. 50 (1986) 931-937.

Enzymes curated in Swiss-Prot (10 proteins, 10 organisms):
- Mycobacterium tuberculosis (strain ATCC 25618 / H37Rv): hsaD, 4,5:9,10-diseco-3-hydroxy-5,9,17-trioxoandrosta-1(10),2-diene-4-oate hydrolase (P9WNH5; experimental; PMID:19875455)
- Burkholderia cepacia (Pseudomonas cepacia): bphD, 2-hydroxy-6-oxo-6-phenylhexa-2,4-dienoate hydrolase (Q2VLB9; by sequence model)
- Comamonas testosteroni (Pseudomonas testosteroni): bphD, 2-hydroxy-6-oxo-6-phenylhexa-2,4-dienoate hydrolase (Q59324; by sequence model)
- Delftia acidovorans (Pseudomonas acidovorans) (Comamonas acidovorans): bphD, 2-hydroxy-6-oxo-6-phenylhexa-2,4-dienoate hydrolase (Q8KRD3; by sequence model)
- Metapseudomonas furukawaii (Pseudomonas furukawaii): bphD, 2-hydroxy-6-oxo-6-phenylhexa-2,4-dienoate hydrolase (Q52011)
- Mycobacterium tuberculosis (strain CDC 1551 / Oshkosh): hsaD, 4,5:9,10-diseco-3-hydroxy-5,9,17-trioxoandrosta-1(10),2-diene-4-oate hydrolase (P9WNH4)
- Paraburkholderia xenovorans (strain LB400): bphD, 2-hydroxy-6-oxo-6-phenylhexa-2,4-dienoate hydrolase (P47229)
- Polaromonas naphthalenivorans (strain CJ2): bphD, 2-hydroxy-6-oxo-6-phenylhexa-2,4-dienoate hydrolase (A1VUV0; by sequence model)
- Pseudomonas putida (Arthrobacter siderocapsulatus): bphD, 2-hydroxy-6-oxo-6-phenylhexa-2,4-dienoate hydrolase (Q52036)
- Pseudomonas sp. (strain KKS102): bphD, 2-hydroxy-6-oxo-6-phenylhexa-2,4-dienoate hydrolase (P17548; by sequence model)

Literature: PMID:8481010
